# serine/threonine-protein phosphatase 6 catalytic subunit
KEGG ortholog K15498
Symbol: PPP6C
EC: 3.1.3.16

[Functional classification]
  KEGG Orthology (KO) > Brite Hierarchies > Protein families: metabolism > Protein phosphatases and associated proteins
  KEGG Orthology (KO) > Brite Hierarchies > Protein families: genetic information processing > DNA repair and recombination proteins
  Enzymes > 3. Hydrolases > 3.1  Acting on ester bonds > 3.1.3  Phosphoric-monoester hydrolases > 3.1.3.16  protein-serine/threonine phosphatase
  Protein phosphatases and associated proteins > Protein serine/threonine phosphatases > Phosphoprotein phosphatases (PPPs) > Protein phosphatase-6 > Catalytic subunits
  DNA repair and recombination proteins > Eukaryotic type > DSBR (double strand breaks repair) > Other DSBR factors > Protein phosphatase 6

[Genes in model organisms]
  Homo sapiens (human): PPP6C
  Mus musculus (house mouse): Ppp6c
  Drosophila melanogaster (fruit fly): PpV
  Caenorhabditis elegans (nematode): pph-6
  Arabidopsis thaliana (thale cress): FYPP1, FYPP3
  Rattus norvegicus (rat): Ppp6c
  Danio rerio (zebrafish): ppp6c
  Oryza sativa japonica (Japanese rice): 4325641

[Cross-references]
  GO: 0004722

[References]
  Zhong J et al. Protein phosphatase PP6 is required for homology-directed repair of DNA double-strand breaks. Cell Cycle 10:1411-9 (2011) doi:10.4161/cc.10.9.15479
  Douglas P et al. Protein phosphatase 6 interacts with the DNA-dependent protein kinase catalytic subunit and dephosphorylates gamma-H2AX. Mol Cell Biol 30:1368-81 (2010) doi:10.1128/MCB.00741-09
  Zeng K et al. Protein phosphatase 6 regulates mitotic spindle formation by controlling the T-loop phosphorylation state of Aurora A bound to its activator TPX2. J Cell Biol 191:1315-32 (2010) doi:10.1083/jcb.201008106
  Filali M et al. Identification of a type 6 protein ser/thr phosphatase regulated by interleukin-2 stimulation.
